Disease: Glycogen storage disease type VI
KEGG disease H01944
Also called: Hers disease
Category: Inherited metabolic disorder

Glycogen storage disease type VI (GSD-VI), also known as Hers disease, is an autosomal recessive disorder of glycogen metabolism. GSD-VI is caused by mutations in the PYGL gene, which encodes liver glycogen phosphorylase. It manifests in infants, primarily with hepatomegaly and growth retardation.

Genes
* PYGL (glycogen phosphorylase L)

Pathways
* Starch and sucrose metabolism (hsa00500)

Networks
* Glycogen metabolism (nt06017)

Parent group
* Glycogen storage disease
* Hepatic glycogen storage disease

Classification
* Human diseases in ICD-11 classification > 05 Endocrine, nutritional or metabolic diseases > Metabolic disorders > Inborn errors of metabolism > 5C51  Inborn errors of carbohydrate metabolism
* Pathway-based classification of diseases > Carbohydrate metabolism > nt06017  Glycogen metabolism

Cross-references
* ICD-11: 5C51.3
* ICD-10: E74.0
* MeSH: D006013
* OMIM: 232700

References
* Burwinkel B et al. Mutations in the liver glycogen phosphorylase gene (PYGL) underlying glycogenosis type VI. Am J Hum Genet 62:785-91 (1998) PMID:9529348
